Protein Synthesis: Asparagine
Source: PathBank, through Pathway Commons. Organism: Homo sapiens.
Genes (82): FAU, NARS1, RACK1, RPL10, RPL10A, RPL11, RPL12, RPL13, RPL13A, RPL14, RPL15, RPL17, RPL18, RPL18A, RPL19, RPL21, RPL22, RPL23, RPL23A, RPL24, RPL26, RPL27, RPL27A, RPL28, RPL29, RPL3, RPL30, RPL31, RPL32, RPL34, RPL35, RPL35A, RPL36, RPL36A, RPL37, RPL37A, RPL38, RPL39, RPL4, RPL41, RPL5, RPL6, RPL7, RPL7A, RPL8, RPL9, RPL9P7, RPL9P8, RPLP0, RPLP1, RPLP2, RPS10, RPS11, RPS12, RPS13, RPS14, RPS15, RPS15A, RPS16, RPS17, RPS18, RPS19, RPS2, RPS20, RPS21, RPS23, RPS24, RPS25, RPS26, RPS27, RPS28, RPS29, RPS3, RPS3A, RPS4X, RPS5, RPS6, RPS7, RPS8, RPS9, RPSA, UBA52
Small molecules (4): ATP; L-asparagine; adenosine 5'-monophosphate; diphosphate(4-)
These relations were computed from reaction records, so a cited paper may support only one of the underlying steps.

Network:
- Each of adenosine 5'-monophosphate, L-asparagine is consumed under control of NARS1.
- adenosine 5'-monophosphate is used to produce ATP, L-asparagine.
- L-asparagine is used to produce adenosine 5'-monophosphate [PMID 911815, 1874447, 1998498, 2176490, 2785919, 3170595 and 23 more].
- NARS1 controls production of L-asparagine, adenosine 5'-monophosphate.
- adenosine 5'-monophosphate reacts with diphosphate(4-).
- Found in complexes with one another: FAU, RACK1, RPL10, RPL10A, RPL11, RPL12, RPL13, RPL13A, RPL14, RPL15, RPL17, RPL18, RPL18A, RPL19, RPL21, RPL22, RPL23, RPL23A, RPL24, RPL26, RPL27, RPL27A, RPL28, RPL29, RPL3, RPL30, RPL31, RPL32, RPL34, RPL35, RPL35A, RPL36, RPL36A, RPL37, RPL37A, RPL38, RPL39, RPL4, RPL41, RPL5, RPL6, RPL7, RPL7A, RPL8, RPL9, RPLP0, RPLP1, RPLP2, RPS10, RPS11, RPS12, RPS13, RPS14, RPS15, RPS15A, RPS16, RPS17, RPS18, RPS19, RPS2, RPS20, RPS21, RPS23, RPS24, RPS25, RPS26, RPS27, RPS28, RPS29, RPS3, RPS3A, RPS4X, RPS5, RPS6, RPS7, RPS8, RPS9, RPSA, UBA52 [PMID 11960984, 12777385, 14681386, 14681455, 14743216, 15883184 and 7 more].
- Found in complexes with one another: FAU, RACK1, RPL10, RPL10A, RPL11, RPL12, RPL13, RPL13A, RPL14, RPL15, RPL17, RPL18, RPL18A, RPL19, RPL21, RPL22, RPL23, RPL23A, RPL24, RPL26, RPL27, RPL27A, RPL28, RPL29, RPL3, RPL30, RPL31, RPL32, RPL34, RPL35, RPL35A, RPL36, RPL36A, RPL37, RPL37A, RPL38, RPL39, RPL4, RPL41, RPL5, RPL6, RPL7, RPL7A, RPL8, RPL9P7, RPLP0, RPLP1, RPLP2, RPS10, RPS11, RPS12, RPS13, RPS14, RPS15, RPS15A, RPS16, RPS17, RPS18, RPS19, RPS2, RPS20, RPS21, RPS23, RPS24, RPS25, RPS26, RPS27, RPS28, RPS29, RPS3, RPS3A, RPS4X, RPS5, RPS6, RPS7, RPS8, RPS9, RPSA, UBA52 [PMID 12777385, 14681386, 14681455, 25901680, 26684695, 30075139 and 2 more].
- Found in complexes with one another: FAU, RACK1, RPL10, RPL10A, RPL11, RPL12, RPL13, RPL13A, RPL14, RPL15, RPL17, RPL18, RPL18A, RPL19, RPL21, RPL22, RPL23, RPL23A, RPL24, RPL26, RPL27, RPL27A, RPL28, RPL29, RPL3, RPL30, RPL31, RPL32, RPL34, RPL35, RPL35A, RPL36, RPL36A, RPL37, RPL37A, RPL38, RPL39, RPL4, RPL41, RPL5, RPL6, RPL7, RPL7A, RPL8, RPL9P8, RPLP0, RPLP1, RPLP2, RPS10, RPS11, RPS12, RPS13, RPS14, RPS15, RPS15A, RPS16, RPS17, RPS18, RPS19, RPS2, RPS20, RPS21, RPS23, RPS24, RPS25, RPS26, RPS27, RPS28, RPS29, RPS3, RPS3A, RPS4X, RPS5, RPS6, RPS7, RPS8, RPS9, RPSA, UBA52 [PMID 12777385, 14681386, 14681455, 25901680, 26684695, 30075139 and 2 more].